Organism: Clostridium scindens ATCC 35704
Source: RegPrecise 3
Regulator type: RNA regulatory element
Size: 1 genes in 1 operons
Method: comparative genomics reconstruction; positions are relative to the first gene's start codon

Regulated operons:
Operon proS2
  Element: ATTTGGCAATGAAGA... at -311 (score 104.7)
  proS2 (CLOSCI_01983): Prolyl-tRNA synthetase (EC 6.1.1.15) ## Archaeal type

Regulon: T-box(Pro) regulon
Biological process: Amino acid metabolism
Effector: Pro-tRNA
Regulator family: RF00230
Regulog: T-box(Pro) - Clostridiaceae
